MNXR107893: (R)-2-hydroxystearate:NAD+ oxidoreductase

Reaction: NADH (MNXM10) + H(+) (MNXM1) + 2-oxooctadecanoate (MNXM2071) = (R)-2-hydroxyoctadecanoate (MNXM3762) + NAD(+) (MNXM8)
Mass and charge balanced.
EC numbers: 1.1.1.98 ((R)-2-hydroxy-fatty-acid dehydrogenase)

The same reaction in each source database:
- KEGG R03021 ((R)-2-hydroxystearate:NAD+ oxidoreductase): (R)-2-Hydroxystearate + NAD+ <=> 2-Oxooctadecanoic acid + NADH + H+
- MetaCyc 1.1.1.98-RXN: NAD+ + (R)-2-hydroxystearate = H+ + NADH + 2-oxostearate
- Rhea 15949: (R)-2-hydroxyoctadecanoate + NAD(+) = 2-oxooctadecanoate + NADH + H(+)
- ModelSEED rxn02163 ((R)-2-Hydroxystearate:NAD+ oxidoreductase; (R)-2-hydroxy-fatty-acid dehydrogenase; (R)-2-hydroxystearate:NAD+ oxidoreductase; 2-hydroxy fatty acid oxidase; D-2-hydroxy fatty acid dehydrogenase; R03021): NAD + (R)-2-Hydroxystearate = NADH + H+ + 2-Oxostearate
